Published model mus_musculus: Ethylbenzene degradation
Organism: an organism that the file does not name
3 reactions.
The model file names no subsystems; reactions are grouped by the subsystem or pathway that their identifiers have in BiGG, VMH, KEGG or MetaCyc, so a group may be only a fragment of its pathway.

1. rxn11652
   1-Phenylethanol => 2 H+ + 2 e- + (S)-1-Phenylethanol  (cytosol)

2. rxn03796
   Benzoyl acetyl-CoA => Acetyl-CoA + S-Benzoate coenzyme A  (cytosol)

3. rxn03796
   CoA_mt + Benzoyl acetyl-CoA_mt => Acetyl-CoA_mt + S-Benzoate coenzyme A_mt  (mitochondria)